ModelSEED model template for microbial. Each reaction is followed by the functional roles that bring it into a model.

H2O + trans-homoaconitate <=> S-homocitrate (rxn10608; gapfilling)
NAD + threo-isohomocitrate <=> NADH + CO2 + 2-oxohexanedioic acid (rxn10612; gapfilling)
H2S2O3 + H2 <=> H+ + Sulfite + H2S (rxn10615; gapfilling)
CoA + 3-Methyl-2-oxobutanoate + 2 ferredoxin (oxidized) 2[4Fe-4S] <=> CO2 + H+ + Isobutyryl-CoA + 2 ferredoxin (reduced) 2[4Fe-4S] (rxn10618; gapfilling)
Fumarate + Menaquinol6 <=> Succinate + Menaquinone6 (rxn10619; gapfilling)
GTP + Toxopyrimidine <=> GDP + H+ + 4-Amino-5-phosphomethyl-2-methylpyrimidine (rxn10620; gapfilling)
UTP + Toxopyrimidine <=> UDP + H+ + 4-Amino-5-phosphomethyl-2-methylpyrimidine (rxn10622; gapfilling)
Fe+2 + sirohydrochlorin 2 <=> 2 H+ + Siroheme (rxn10623; gapfilling)
CTP + Toxopyrimidine <=> H+ + CDP + 4-Amino-5-phosphomethyl-2-methylpyrimidine (rxn10625; gapfilling)
4-Oxobutanoate + Isochorismate <=> Pyruvate + SHCHC (rxn10626; gapfilling)
S-Adenosyl-L-methionine + cyclopropanated methoxy-meroacid ACP (1 cyclopropane ring) <=> S-Adenosyl-homocysteine + H+ + cyclopropanated methoxy-meroacid ACP (2 cyclopropane rings) (rxn10629; gapfilling)
AMP + 2 H+ + cyclopropanated methyl hydroxy keto meroacid ACP (1 cyclopropane ring) <=> ACP + cyclopropanated methyl hydroxy keto meroacid AMP (1 cyclopropane ring) (rxn10634; gapfilling)
CoA + 2 H+ + hexacosanoate <=> H2O + Hexacosanoyl-CoA (rxn10638; gapfilling)
AMP + 2 H+ + cyclopropanated methyl hydroxy methoxy meroacid ACP (1 cyclopropane ring) <=> ACP + cyclopropanated methyl hydroxy methoxy meroacid AMP (1 cyclopropane ring) (rxn10644; gapfilling)
2 H+ + Glycerol-3-phosphate + 10methyl stearyoyl-ACP <=> ACP + 1-Acyl-sn-glycerol 3-phosphate (branched C19:0) (rxn10645; gapfilling)
AMP + 2 H+ + cyclopropanated keto-meroacid ACP (2 cyclopropane rings) <=> ACP + cyclopropanated keto-meroacid AMP (2 cyclopropane rings) (rxn10651; gapfilling)
ACP + phenol palmitic coenzyme A <=> CoA + 2 H+ + phenol palmitic acid ACP (rxn10653; gapfilling)
S-Adenosyl-L-methionine + methyl hydroxy methoxy meroacid ACP <=> S-Adenosyl-homocysteine + H+ + cyclopropanated methyl hydroxy methoxy meroacid ACP (1 cyclopropane ring) (rxn10655; gapfilling)
ATP + ACP + 10-methylstearic acid <=> PPi + AMP + H+ + 10methyl stearyoyl-ACP (rxn10658; gapfilling)
AMP + 2 H+ + cyclopropanated methoxy-meroacid ACP (2 cyclopropane rings) <=> ACP + cyclopropanated methoxy-meroacid AMP (2 cyclopropane rings) (rxn10661; gapfilling)
7 H2O + ATP + 7 NAD + 8 CoA + 6 FAD + hexadecenoate <=> 7 NADH + PPi + AMP + 8 Acetyl-CoA + 7 H+ + 6 FADH2 (rxn10663; gapfilling)
D-Arabinose + 3 decaprenylphosphoryl-beta-D-arabinofuranose <=> 3 (E,E,E,E,E,E,E,Z,Z) decaprenyl phosphate + tetra-arabinofuranoside (rxn10664; gapfilling)
3 NADPH + O2 + 4 H+ + Malonyl-CoA + Myristic acid <=> 3 H2O + 3 NADP + CoA + CO2 + hexadecenoate (rxn10665; gapfilling)
D-Arabinose + 5 decaprenylphosphoryl-beta-D-arabinofuranose <=> 5 (E,E,E,E,E,E,E,Z,Z) decaprenyl phosphate + hexa arabinofuranoside (rxn10666; gapfilling)
3 NADPH + O2 + 4 H+ + Malonyl-CoA + Palmitate <=> 3 H2O + 3 NADP + CoA + CO2 + octadecenoate (rxn10667; gapfilling)
H+ + 1-hexadecanoyl-sn-glycerol 3-phosphate + 10methyl stearyoyl-ACP <=> ACP + 1,2-sn-glycerol 3-phosphate (rxn10670; gapfilling)
3-phosphoadenylylsulfate + TRHL <=> Adenosine 3-5-bisphosphate + H+ + trehalose 2 sulfate (rxn10671; gapfilling)
L-Inositol + cdp diacylglycerol (C16:0, C19:0) <=> CMP + H+ + phosphatidyl 1D myo inositol (C16:0, C19:0) (rxn10672; gapfilling)
4 H+ + Palmitate + TRHL + hepta-methyl triacontanoic acid (C30:0, plus 7 methyl branches) + 2 octa-methyl tetracontatricosanoic acid (C34:0, 8 methyl-branched carbons) <=> 4 H2O + tetra-acyl trehalose (rxn10674; gapfilling)
H2O + Phosphatidylglycerophosphate (hexadecanoyl, tuberculostearoyl, C16:0, C19:0) <=> Phosphate + H+ + Phosphatidylglycerol (hexadecanoyl, methylstearoyl) (rxn10676; gapfilling)
acyl phosphatidylinositol mannoside di-mannose (tuberculosis) + (E,E,E,E,E,E,E,Z,Z) decaprenyl mannose phosphate <=> acyl phosphatidylinositol mannoside tri-mannose (tuberculosis) + (E,E,E,E,E,E,E,Z,Z) decaprenyl phosphate (rxn10677; gapfilling)
2 Phosphatidylglycerol (hexadecanoyl, methylstearoyl) <=> Glycerol + cardiolipin (dihexadecanoyl, dimethylstearoyl) (rxn10678; gapfilling)
CTP + 1,2-sn-glycerol 3-phosphate <=> PPi + cdp diacylglycerol (C16:0, C19:0) (rxn10679; gapfilling)
H2O + decaprenylphosphoryl-beta-D-5-phosphoarabinofuranose <=> Phosphate + H+ + decaprenylphosphoryl-beta-D-arabinofuranose (rxn10681; gapfilling)
10 NADPH + 15 H+ + 4 Malonyl-CoA + D-methylmalonyl-CoA + octanoate <=> 5 H2O + 10 NADP + 5 CoA + 5 CO2 + 10-methylstearic acid (rxn10682; gapfilling)
2 NADPH + 3 H+ + Palmitate + D-methylmalonyl-CoA <=> H2O + 2 NADP + CoA + CO2 + methyl octadecanoate (rxn10683; gapfilling)
GDP-mannose + phosphatidylinositol mannoside tetra-mannose (tuberculosis) <=> GDP + H+ + phosphatidylinositol mannoside penta-mannose (tuberculosis) (rxn10684; gapfilling)
ATP + CoA + H+ + phthiocerol precursor <=> PPi + AMP + phthiocerol precursor bound coenzyme A (rxn10688; gapfilling)
decaprenylphosphoryl-beta-D-arabinofuranose + galactofuranosyl(30)-rhamanosyl-N-acetylglucosamyl-undecaprenyl diphosphate (M tb) <=> arabinofuranose-galactofuranosyl(30)-rhamanosyl-N-acetylglucosamyl-undecaprenyl diphosphate (M tb) + (E,E,E,E,E,E,E,Z,Z) decaprenyl phosphate (rxn10690; gapfilling)
NADPH + S-Adenosyl-L-methionine + phenolic phthiodiolone <=> NADP + S-Adenosyl-homocysteine + phenolphtiocerol (rxn10691; gapfilling)
H2O + phenolic phthiocerol precursor bound ACP <=> ACP + phenolic phthiocerol precursor (rxn10692; gapfilling)
Glycerol-3-phosphate + cdp diacylglycerol (C16:0, C19:0) <=> CMP + Phosphatidylglycerophosphate (hexadecanoyl, tuberculostearoyl, C16:0, C19:0) (rxn10694; gapfilling)
arabinofuranose-galactofuranosyl(30)-rhamanosyl-N-acetylglucosamyl-undecaprenyl diphosphate (M tb) + arabinan complex (Mtb) <=> H2O + arabinan-arabinofuranose-galactofuranosyl(30)-rhamanosyl-N-acetylglucosamyl-undecaprenyl diphosphate (M tb) (rxn10695; gapfilling)
acyl phosphatidylinositol mannoside tri-mannose (tuberculosis) + (E,E,E,E,E,E,E,Z,Z) decaprenyl mannose phosphate <=> acyl phosphatidylinositol mannoside tetra-mannose (tuberculosis) + (E,E,E,E,E,E,E,Z,Z) decaprenyl phosphate (rxn10696; gapfilling)
H2O + phthiocerol precursor bound ACP <=> ACP + phthiocerol precursor (rxn10699; gapfilling)
NADPH + S-Adenosyl-L-methionine + phthiodolone <=> NADP + S-Adenosyl-homocysteine + phthiocerol A (rxn10700; gapfilling)
GDP-mannose + phosphatidylinositol mannoside di-mannose (tuberculosis) <=> GDP + H+ + phosphatidylinositol mannoside tri-mannose (tuberculosis) (rxn10701; gapfilling)
2 NADPH + 3 H+ + D-methylmalonyl-CoA + penta-methyl hexacosanoate <=> H2O + 2 NADP + CoA + CO2 + hexa-methyl octacosanoate (rxn10702; gapfilling)
4 S-Adenosyl-L-methionine + fucose rhamnose rhamnose phenol phthiocerol dimycocerosate (Mtb) <=> 4 S-Adenosyl-homocysteine + 4 H+ + phenolic glycolipid (Mtb) (rxn10703; gapfilling)
Glycerol-3-phosphate + cdp diacylglycerol (C19:0, C19:0) <=> CMP + Phosphatidylglycerophosphate (dituberculostearoyl, C19:0) (rxn10704; gapfilling)
2 NADPH + 3 H+ + D-methylmalonyl-CoA + Arachidic acid <=> H2O + 2 NADP + CoA + CO2 + methyl behenic acid (rxn10705; gapfilling)
ATP + CoA + Arachidic acid <=> PPi + AMP + arachidyl coenzyme A (rxn10706; gapfilling)
Undecaprenyl diphospho N-acetyl-glucosamine + dTDP-rhamnose <=> H+ + dTDP + rhamanosyl-N-acetylglucosamyl-undecaprenyl diphosphate (rxn10707; gapfilling)
10 NADPH + 14 H+ + 2 Malonyl-CoA + 2 D-methylmalonyl-CoA + phenol palmitic acid ACP <=> 5 H2O + 10 NADP + 4 CoA + 2 CO2 + phenolic phthiocerol precursor bound ACP (rxn10708; gapfilling)
GDP-mannose + phosphatidylinositol mannoside penta-mannose (tuberculosis) <=> GDP + H+ + phosphatidylinositol mannoside hexa-mannose (tuberculosis) (rxn10711; gapfilling)
H2O + cdp diacylglycerol (C16:0, C19:0) <=> CMP + H+ + 1,2-sn-glycerol 3-phosphate (rxn10713; gapfilling)
H2O + Phosphatidylglycerophosphate (dituberculostearoyl, C19:0) <=> Phosphate + H+ + Phosphatidylglycerol (dimethylstearoyl, C19:0) (rxn10714; gapfilling)
2 NADPH + 3 H+ + D-methylmalonyl-CoA + dimethyl lignoceric acid <=> H2O + 2 NADP + CoA + CO2 + tri-methyl hexacosanoate (rxn10715; gapfilling)
2 H+ + phenolphtiocerol + 2 tetra-methyl octacosanoate <=> 2 H2O + phenol phthiocerol dimycocerosate (Mtb) (rxn10716; gapfilling)
2 NADPH + 3 H+ + D-methylmalonyl-CoA + tri-methyl lignoceric acid <=> H2O + 2 NADP + CoA + CO2 + penta-methyl hexacosanoate (rxn10717; gapfilling)
16 NADPH + 16 H+ + 8 Malonyl-acyl-carrierprotein- + 4-hydroxybenzoyl ACP <=> 8 H2O + 16 NADP + 8 CO2 + 8 ACP + phenol palmitic acid ACP (rxn10718; gapfilling)
12 D-Arabinose + 8 mannose capped hexa arabinofuranoside + 12 tetra-arabinofuranoside <=> 32 H2O + arabinan complex (Mtb) (rxn10719; gapfilling)
ACP + phthiocerol precursor bound coenzyme A <=> CoA + 2 H+ + phthiocerol precursor bound ACP (rxn10720; gapfilling)
dTDP-rhamnose + phenol phthiocerol dimycocerosate (Mtb) <=> H+ + dTDP + rhamnose phenol phthiocerol dimycocerosate (Mtb) (rxn10721; gapfilling)
2 NADPH + 3 H+ + D-methylmalonyl-CoA + methyl behenic acid <=> H2O + 2 NADP + CoA + CO2 + dimethyl lignoceric acid (rxn10725; gapfilling)
GDP-L-fucose + rhamnose rhamnose phenol phthiocerol dimycocerosate (Mtb) <=> GDP + H+ + fucose rhamnose rhamnose phenol phthiocerol dimycocerosate (Mtb) (rxn10727; gapfilling)
2 NADPH + 3 H+ + D-methylmalonyl-CoA + hepta-methyl triacontanoic acid (C30:0, plus 7 methyl branches) <=> H2O + 2 NADP + CoA + CO2 + octa-methyl dotriacontanoic acid (C32:0 with 7 methyl branches) (rxn10728; gapfilling)
ATP + 2 O2 + 2 L-Lysine + L-Serine + SALC + (R)-3-Hydroxybutanoate + Octadecenoyl-CoA <=> 5 H2O + ADP + Phosphate + CoA + CO2 + 2 H+ + mycobactin T (rxn10730; gapfilling)
2 NADPH + 3 H+ + D-methylmalonyl-CoA + hexa-methyl triacontanoic acid (C30:0, plus 6 methyl branches) <=> H2O + 2 NADP + CoA + CO2 + hepta-methyl dotriacontanoic acid (7 methyl branches) (rxn10731; gapfilling)
Palmitoyl-CoA + phosphatidylinositol mannoside di-mannose (tuberculosis) <=> CoA + acyl phosphatidylinositol mannoside di-mannose (tuberculosis) (rxn10732; gapfilling)
2 NADPH + 3 H+ + D-methylmalonyl-CoA + penta-methyl octacosanoate <=> H2O + 2 NADP + CoA + CO2 + hexa-methyl triacontanoic acid (C30:0, plus 6 methyl branches) (rxn10733; gapfilling)
GDP-mannose + phosphatidyl 1D myo inositol (C16:0, C19:0) <=> GDP + H+ + phosphatidylinositol mannoside (tuberculosis) (rxn10734; gapfilling)
2 NADPH + 3 H+ + D-methylmalonyl-CoA + methyl octadecanoate <=> H2O + 2 NADP + CoA + CO2 + di-methyl arachic acid (rxn10735; gapfilling)
2 NADPH + 3 H+ + D-methylmalonyl-CoA + tri-methyl hexacosanoate <=> H2O + 2 NADP + CoA + CO2 + tetra-methyl octacosanoate (rxn10738; gapfilling)
5-phosphoarabinose pyrophosphate + (E,E,E,E,E,E,E,Z,Z) decaprenyl phosphate <=> PPi + H+ + decaprenylphosphoryl-beta-D-5-phosphoarabinofuranose (rxn10740; gapfilling)
2 H+ + TRHL + methoxy mycolate (1 cyclopropanated ring) + mycolate (2 cyclopropanated rings) <=> 2 H2O + trehalose dimycolate (alpha mycolate+methoxymycolate) (rxn10741; gapfilling)
4 H+ + Palmitate + hepta-methyl triacontanoic acid (C30:0, plus 7 methyl branches) + 2 octa-methyl tetracontatricosanoic acid (C34:0, 8 methyl-branched carbons) + trehalose 2 sulfate <=> 4 H2O + sulfonated tetra-acyl trehalose (rxn10742; gapfilling)
GDP-mannose + phosphatidylinositol mannoside (tuberculosis) <=> GDP + H+ + phosphatidylinositol mannoside di-mannose (tuberculosis) (rxn10743; gapfilling)
H+ + phenolic phthiocerol precursor <=> CO2 + phenolic phthiodiolone (rxn10744; gapfilling)
GDP-mannose + phosphatidylinositol mannoside tri-mannose (tuberculosis) <=> GDP + H+ + phosphatidylinositol mannoside tetra-mannose (tuberculosis) (rxn10745; gapfilling)
2 NADPH + 3 H+ + D-methylmalonyl-CoA + hexa-methyl octacosanoate <=> H2O + 2 NADP + CoA + CO2 + hepta-methyl triacontanoic acid (C30:0, plus 7 methyl branches) (rxn10746; gapfilling)
NADPH + O2 + H+ + octa-methyl tetracontatricosanoic acid (C34:0, 8 methyl-branched carbons) <=> H2O + NADP + 10 hydroxy octa-methyl tetracontatricosanoic acid (C34:0, 8 methyl-branched carbons, 1 hydroxylated carbon) (rxn10747; gapfilling)
2 NADPH + 3 H+ + D-methylmalonyl-CoA + hepta-methyl dotriacontanoic acid (7 methyl branches) <=> H2O + 2 NADP + CoA + CO2 + octa-methyl tetracontatricosanoic acid (C34:0, 8 methyl-branched carbons) (rxn10750; gapfilling)
GDP-mannose + (E,E,E,E,E,E,E,Z,Z) decaprenyl phosphate <=> GDP + H+ + (E,E,E,E,E,E,E,Z,Z) decaprenyl mannose phosphate (rxn10751; gapfilling)
ATP + 4-Hydroxybenzoate + ACP <=> PPi + AMP + H+ + 4-hydroxybenzoyl ACP (rxn10752; gapfilling)
5-L-Glutamyl-L-alanine <=> L-Alanine + 5-Oxoproline (rxn10753; gapfilling)
2 NADPH + 3 H+ + D-methylmalonyl-CoA + di-methyl arachic acid <=> H2O + 2 NADP + CoA + CO2 + tri-methyl behenic acid (rxn10754; gapfilling)
2 NADPH + 3 H+ + D-methylmalonyl-CoA + tetra-methyl hexacosanoate <=> H2O + 2 NADP + CoA + CO2 + penta-methyl octacosanoate (rxn10755; gapfilling)
2 H+ + phthiocerol A + 2 tetra-methyl octacosanoate <=> 2 H2O + phthiocerol dimycocerosate A (Mtb) (rxn10756; gapfilling)
GDP-mannose + acyl phosphatidylinositol mannoside (tuberculosis) <=> GDP + H+ + acyl phosphatidylinositol mannoside di-mannose (tuberculosis) (rxn10757; gapfilling)
dTDP-rhamnose + rhamnose phenol phthiocerol dimycocerosate (Mtb) <=> H+ + dTDP + rhamnose rhamnose phenol phthiocerol dimycocerosate (Mtb) (rxn10760; gapfilling)
H+ + phthiocerol precursor <=> CO2 + phthiodolone (rxn10762; gapfilling)
Palmitoyl-CoA + acyl phosphatidylinositol mannoside di-mannose (tuberculosis) <=> CoA + di-acyl phosphatidylinositol mannoside di-mannose (tuberculosis) (rxn10763; gapfilling)
Palmitoyl-CoA + phosphatidylinositol mannoside (tuberculosis) <=> CoA + acyl phosphatidylinositol mannoside (tuberculosis) (rxn10764; gapfilling)
2 NADPH + 3 H+ + D-methylmalonyl-CoA + tri-methyl behenic acid <=> H2O + 2 NADP + CoA + CO2 + tri-methyl lignoceric acid (rxn10766; gapfilling)
H2 + 2 ferredoxin (oxidized) 2[4Fe-4S] <=> 2 H+ + 2 ferredoxin (reduced) 2[4Fe-4S] (rxn10767; gapfilling)
GTP + Adenosine <=> AMP + GDP + H+ (rxn10768; gapfilling)
Adenosine + dGTP <=> AMP + H+ + dGDP (rxn10769; gapfilling)
Dithiothreitol + Selenocysteine <=> L-Alanine + H+ + Oxidized dithiothreitol + Selenide (rxn10771; gapfilling)
ATP + meso-2,6-Diaminopimelate + UDP-N-glycolylmuramoyl-L-alanyl-D-glutamate <=> ADP + Phosphate + H+ + UDP-N-glycolylmuramoyl-L-alanyl-D-gamma-glutamyl-meso-2,6-diaminopimelate (rxn10774; gapfilling)
ATP + Ala-Ala + UDP-N-glycolylmuramoyl-L-alanyl-D-gamma-glutamyl-meso-2,6-diaminopimelate <=> ADP + Phosphate + H+ + UDP-N-glycolylmuramoyl-L-alanyl-D-glutamyl-meso-2,6-diaminopimeloyl-D-alanyl-D-alanine (rxn10775; gapfilling)
UDP-N-acetylglucosamine + Undecaprenyl-diphospho-N-glycolylmuramoyl-L-alanyl-D-glutamyl-meso-2,6-diaminopimeloyl-D-alanyl-D-alanine <=> UDP + H+ + Undecaprenyl-diphospho-N-glycolylmuramoyl-(N-acetylglucosamine)-L-ala-D-glu-meso-2,6-diaminopimeloyl-D-ala-D-ala (rxn10776; gapfilling)
Undecaprenylphosphate + UDP-N-glycolylmuramoyl-L-alanyl-D-glutamyl-meso-2,6-diaminopimeloyl-D-alanyl-D-alanine <=> UMP + Undecaprenyl-diphospho-N-glycolylmuramoyl-L-alanyl-D-glutamyl-meso-2,6-diaminopimeloyl-D-alanyl-D-alanine (rxn10778; gapfilling)
PRPP + (E,E,E,E,E,E,E,Z,Z) decaprenyl phosphate <=> PPi + decaprenylphosphoryl-beta-D-5-phosphoribose (rxn10784; gapfilling)
H2O + decaprenylphosphoryl-beta-D-5-phosphoribose <=> Phosphate + decaprenylphosphoryl-beta-D-5-ribose (rxn10786; gapfilling)
decaprenylphosphoryl-beta-D-5-ribose <=> decaprenylphosphoryl-beta-D-arabinofuranose (rxn10787; gapfilling)
2 H2O + GTP <=> 2 Phosphate + 2 H+ + GMP (rxn10791; gapfilling)
0.5 O2 + 2 Cytochrome c2+ <=> H2O + 2 Cytochrome c3+ (rxn10792; gapfilling)
S-Dihydroorotate + Menaquinone6 <=> Orotate + Menaquinol6 (rxn10793; gapfilling)
NO + O2- <=> Nitrate (rxn10795; gapfilling)
Acetyl-CoA + cys-1D-myo-inositol 2-deoxy-D-glucopyranoside <=> CoA + H+ + mycothiol (reduced) (rxn10796; gapfilling)
NADPH + H+ + Q <=> NADP + QH2 (rxn10799; gapfilling)
N-Acetyl-D-glucosamine + Inositol 1-phosphate <=> Phosphate + 1D-myo-inositol 2-Acetamido-2-deoxy-D-glucopyranoside (rxn10801; gapfilling)
H2O + mycothiol conjugated aldehyde <=> Formate + H+ + mycothiol (reduced) (rxn10803; gapfilling)
H2O + 1D-myo-inositol 2-Acetamido-2-deoxy-D-glucopyranoside <=> Acetate + 1D-myo-inositol 2-deoxy-D-glucopyranoside (rxn10807; gapfilling)
ATP + L-Cysteine + 1D-myo-inositol 2-deoxy-D-glucopyranoside <=> PPi + AMP + H+ + cys-1D-myo-inositol 2-deoxy-D-glucopyranoside (rxn10813; gapfilling)
H2O + maltooligosyltrehalose <=> TRHL + Maltopentaose (rxn10817; gapfilling)
NADPH + O2 + Menadione <=> H2O + NADP + phthiocol (oxidized) (rxn10849; gapfilling)
H2O + Lactose-6-phosphate <=> D-Glucose + 6-Phospho-D-galactose (rxn10852; gapfilling)
H2O + 1.5 O2 + Phosphate + Pyruvate + H+ <=> CO2 + 2 H2O2 + Acetylphosphate (rxn10878; gapfilling)
2 H2O + UDP-N-acetylglucosamine <=> Phosphate + 2 H+ + UMP + N-Acetyl-D-glucosamine (rxn10887; gapfilling)
D-Lactate + Menaquinone6 <=> Pyruvate + Menaquinol6 (rxn10900; gapfilling)
NAD + D-glucose-6-phosphate <=> NADH + H+ + 6-phospho-D-glucono-1-5-lactone (rxn10902; gapfilling)
NADPH + Myristoyl-ACP + Malonyl-acyl-carrierprotein- <=> NADP + CO2 + 2 H+ + R-3-hydroxypalmitoyl-acyl-carrierprotein- + ACP (rxn10937; gapfilling)
CoA + Pyruvate + FMN + H+ <=> CO2 + Acetyl-CoA + FMNH2 (rxn10951; gapfilling)
16 NADPH + 15 H+ + Acetoacetyl-ACP + 7 Malonyl-acyl-carrierprotein- <=> 8 H2O + 16 NADP + 7 CO2 + 7 ACP + Octadecanoyl-ACP (rxn10954; gapfilling)
H+ + Nitrate + trdrd <=> H2O + Nitrite + trdox (rxn10966; gapfilling)
FADH2 + Menaquinone6 <=> FAD + Menaquinol6 (rxn10981; gapfilling)
L-Malate + Menaquinone6 <=> Oxaloacetate + Menaquinol6 (rxn10985; gapfilling)
NADPH + H+ + Malonyl-acyl-carrierprotein- + Palmitoyl-ACP <=> NADP + CO2 + ACP + R-3-Hydroxyoctadecanoyl-acyl-carrierprotein- (rxn10994; gapfilling)
NADPH + H+ + Menaquinone6 <=> NADP + Menaquinol6 (rxn10995; gapfilling)
UTP + H+ + D-Glucosamine1-phosphate <=> PPi + UDP-glucosamine (rxn10996; gapfilling)
H2O + FAD + 2-Oxoglutarate <=> CO2 + Succinate + FADH2 (rxn11004; gapfilling)
5-10-Methylenetetrahydrofolate + dUMP + FMNH2 <=> FMN + Tetrahydrofolate + dTMP (rxn11007; gapfilling)
H2O + Cystathionine <=> NH3 + 2-Oxobutyrate + Cysteine (rxn11079; gapfilling)
NAD + L-Threonine <=> NADH + H+ + 2-Amino-acetoacetate (rxn11130; gapfilling)
H+ + L-Malate <=> CO2 + L-Lactate (rxn11132; gapfilling)
Phosphate + Maltose <=> D-Glucose + Glucose-1-phosphate (rxn11139; gapfilling)
H2O + Methacrylyl-CoA <=> 3-Hydroxyisobutyryl-CoA (rxn11152; gapfilling)
Pyruvate + L-Glutamate <=> 2-Oxoglutarate + D-Alanine (rxn11174; gapfilling)
H2O + ATP + CO2 + Acetyl-CoA <=> ADP + Phosphate + 2 H+ + Malonyl-CoA (rxn11196; gapfilling)
L-Phenylalanine + 4-methylthio 2-oxobutyrate <=> L-Methionine + Phenylpyruvate (rxn11200; gapfilling)
L-Phenylalanine + p-hydroxyphenylpyruvate <=> L-Tyrosine + Phenylpyruvate (rxn11201; gapfilling)
L-Tryptophan + 4MOP <=> L-Leucine + Indolepyruvate (rxn11202; gapfilling)
L-Tryptophan + 3MOP <=> Indolepyruvate + L-Isoleucine (rxn11203; gapfilling)
L-Tryptophan + p-hydroxyphenylpyruvate <=> L-Tyrosine + Indolepyruvate (rxn11205; gapfilling)
L-Tyrosine + 4MOP <=> L-Leucine + p-hydroxyphenylpyruvate (rxn11206; gapfilling)
L-Tyrosine + 3MOP <=> L-Isoleucine + p-hydroxyphenylpyruvate (rxn11207; gapfilling)
L-Tyrosine + 4-methylthio 2-oxobutyrate <=> L-Methionine + p-hydroxyphenylpyruvate (rxn11208; gapfilling)
L-Phenylalanine + 4MOP <=> L-Leucine + Phenylpyruvate (rxn11209; gapfilling)
L-Phenylalanine + 3MOP <=> Phenylpyruvate + L-Isoleucine (rxn11210; gapfilling)
5-Dehydroquinate <=> H2O + 5-Dehydroshikimate (rxn11213; gapfilling)
NAD + 3-Isopropylmalate <=> NADH + CO2 + 4MOP (rxn11245; gapfilling)
L-Glutamine + Chorismate <=> Pyruvate + L-Glutamate + H+ + ABEE (rxn11258; gapfilling)
ribose-5-phosphate + dATP <=> H+ + PRPP + dAMP (rxn11267; gapfilling)
Xylose <=> beta-D-Xylose (rxn11288; gapfilling)
L-Arabinose <=> beta-L-Arabinose (rxn11289; gapfilling)
LACT <=> beta-Lactose (rxn11290; gapfilling)
L-Methionine + 4MOP <=> L-Leucine + 4-methylthio 2-oxobutyrate (rxn11346; gapfilling)
L-Methionine + 3MOP <=> L-Isoleucine + 4-methylthio 2-oxobutyrate (rxn11347; gapfilling)
L-Methionine + Indolepyruvate <=> L-Tryptophan + 4-methylthio 2-oxobutyrate (rxn11348; gapfilling)
0.5 O2 + p-hydroxyphenylpyruvate <=> CO2 + 4-Hydroxyphenylacetate (rxn11349; gapfilling)
ATP + D-Ribose + Nicotinamide <=> H2O + ADP + Nicotinamide ribonucleotide (rxn11355; gapfilling)
GDP-mannose + DMAPP <=> GDP + M_Polyprenyl_mannose (rxn11358; gapfilling)
keto mycolate (1 cyclopropanated rings) + M_Polyprenyl_mannose <=> M_PPM_keto_mycolate__1_cyclopropanated_rings (rxn11362; gapfilling)
H+ + Trehalose 6-phosphate + M_PPM_mycolate___2_cyclopropanated_rings <=> M_Polyprenyl_mannose + M_trehalose_mycolate_phosphate_2_cyclopropanated_rings (rxn11364; gapfilling)
H+ + Trehalose 6-phosphate + M_PPM_methoxy_mycolate__2_cyclopropanated_rings <=> M_Polyprenyl_mannose + M_trehalose_methoxy_mycolate_phosphate_2_cyclopropanated_rings (rxn11365; gapfilling)
Acetyl-CoA + H+ + Butyrate <=> Acetate + M_Butyrate_Coa (rxn11378; gapfilling)
NAD + M_3_Hydroxybutyryl_CoA <=> NADH + 2 H+ + Acetoacetyl-CoA (rxn11381; gapfilling)
FAD + H+ + 2-Methylbutyryl-CoA <=> FADH2 + M_2Methyl_but_2_enoyl_CoA (rxn11384; gapfilling)
H2O + M_2Methyl_but_2_enoyl_CoA <=> H+ + 2-methyl-3-hydroxy-butyryl-CoA (rxn11385; gapfilling)
2-Oxoglutarate + L-Valine <=> L-Glutamate + M_2_Keto_isovalerate (rxn11388; gapfilling)
NAD + CoA + H+ + M_2_Keto_isovalerate <=> NADH + CO2 + M_Isobutyryl_CoA (rxn11389; gapfilling)
FAD + M_Isobutyryl_CoA <=> FADH2 + M_Methylacrylyl_CoA (rxn11390; gapfilling)
H2O + M_Methylacrylyl_CoA <=> M_3_Hydroxy_isobutyryl_CoA (rxn11391; gapfilling)
H2O + M_3_Hydroxy_isobutyryl_CoA <=> CoA + 2 H+ + M_3_Hydroxy_isobutyrate (rxn11392; gapfilling)
NAD + M_3_Hydroxy_isobutyrate <=> NADH + H+ + M_R_Methylmalonate_semialdehyde (rxn11393; gapfilling)
NAD + CoA + M_R_Methylmalonate_semialdehyde <=> NADH + CO2 + Propionyl-CoA (rxn11394; gapfilling)
Acetyl-CoA + dTDP-4-amino-4,6-dideoxy-D-galactose <=> CoA + H+ + dTDP-4-acetamido-4,6-dideoxy-D-galactose (rxn11409; gapfilling)
ATP + fructoselysine <=> ADP + H+ + Fructoselysine 6-phosphate (rxn11510; conditional)
H2O + Fructoselysine 6-phosphate <=> L-Lysine + D-glucose-6-phosphate (rxn11511; conditional)
Pyruvate + H+ + Glycolate <=> H2O + 5-Hydroxy-2,4-dioxopentanoate (rxn11554; gapfilling)
NADPH + O2 + H+ + Cholesterol <=> H2O + NADP + Cholesterol-5alpha,6alpha-epoxide (rxn11556; conditional)
O2 + D-Arabinono-1,4-lactone <=> H2O2 + H+ + Dehydro-D-arabinono-1,4-lactone (rxn11561; conditional)
  requires: D-arabinono-1,4-lactone oxidase (EC 1.1.3.37)
ATP + H2CO3 + Geranoyl-CoA <=> ADP + Phosphate + H+ + Isohexenyl-glutaconyl-CoA (rxn11569; conditional)
beta-Carotene <=> Lycopene (rxn11573; gapfilling)
GDP-mannose + Glucomannan <=> GDP + H+ + Glucomannan longer by one mannose unit (rxn11575; conditional)
UDP-L-rhamnose + Flavonol 3-O-D-glucoside <=> UDP + H+ + Flavonol 3-O-rutinoside (rxn11579; conditional)
dATP + Depurinated DNA <=> Deoxyribose triphosphate + DNA adenine (rxn11580; conditional)
L-Glutamine + D-Glutamyl-peptide <=> NH3 + 5-L-Glutamyl-D-glutamyl-peptide (rxn11585; conditional)
Acetyl-CoA + N-Hydroxyarylamine <=> CoA + N-(Acetyloxy)benzenamine (rxn11588; conditional)
NAD + 2-Dehydro-3-deoxy-D-pentonate <=> NADH + H+ + 5-Hydroxy-2,4-dioxopentanoate (rxn11600; gapfilling)
2 H+ + Methanol + 5-Hydroxybenzimidazolylcob(I)amide <=> H2O + Co-Methyl-Co-5-hydroxybenzimidazolylcobamide (rxn11601; conditional)
Alcohol + trans-Cinnamoyl beta-D-glucoside <=> D-Glucose + Alkyl cinnamate (rxn11604; conditional)
UDP-N-acetylglucosamine + beta-D-Galactosyl-1,3-(N-acetyl-beta-D-glucosaminyl-1,6)-N-acetyl-D- galactosaminyl-R <=> UDP + H+ + N-Acetyl-beta-D-glucosaminyl-1,3-beta-D-galactosyl-1,3-(N-acetyl- beta-D-glucosaminyl-1,6)-N-acetyl-D-galactosaminyl-R (rxn11613; conditional)
NADPH + O2 + H+ + 19-Hydroxyandrostenedione <=> 2 H2O + NADP + 19-Oxoandrostendione (rxn11616; gapfilling)
H2O + 5,6beta-Epoxy-5beta-cholestane <=> 5alpha-Cholestan-5alpha,6beta-diol (rxn11622; conditional)
H2O + 5,6alpha-Epoxy-5alpha-cholestane <=> 5alpha-Cholestan-5alpha,6beta-diol (rxn11623; conditional)
Aquacobalamin + 2-Hydroxypropylphosphonate <=> H2O + Phosphonoacetaldehyde + Methylcobalamin (rxn11649; gapfilling)
H2O + 2 O2 + Adenosine <=> 2 H2O2 + H+ + 9-Riburonosyladenine (rxn11659; conditional)
  requires: nucleoside oxidase (H2O2-forming) (EC 1.1.3.39)
H2O + O2 + 5'-Dehydroadenosine <=> H2O2 + H+ + 9-Riburonosyladenine (rxn11660; conditional)
  requires: nucleoside oxidase (H2O2-forming) (EC 1.1.3.39)
NADH + O2 + 3beta-Hydroxy-4beta-methyl-5alpha-cholest-7-ene-4alpha-carbaldehyde <=> H2O + NAD + 3beta-Hydroxy-4beta-methyl-5alpha-cholest-7-ene-4alpha-carboxylate (rxn11661; conditional)
O2 + 2 5'-Oxoinosine <=> 2 H+ + 2 9-Riburonosylhypoxanthine (rxn11662; conditional)
  requires: nucleoside oxidase (EC 1.1.3.28)
H2O + NH3 + Acetylphosphate + trdox <=> Phosphate + Glycine + H+ + trdrd (rxn11676; conditional)
H2O + Methanamine + Acetylphosphate + trdox <=> Phosphate + H+ + Sarcosine + trdrd (rxn11677; conditional)
H2O + Acetylphosphate + (CH3)3N + trdox <=> Phosphate + H+ + BET + trdrd (rxn11678; conditional)
  requires: betaine reductase (EC 1.21.4.4)
dGTP + Depurinated DNA <=> Deoxyribose triphosphate + DNA containing guanine (rxn11679; conditional)
H2O + Terephthalate <=> Benzoate + H2CO3 (rxn11689; gapfilling)
D-Threonine <=> Glycine + Acetaldehyde (rxn11729; conditional)
ATP + 2-Oxoglutarate + H2CO3 <=> ADP + Phosphate + H+ + Oxalosuccinate (rxn11735; conditional)
NADPH + O2 + H+ + Androstenedione <=> H2O + NADP + Testololactone (rxn11739; conditional)
NADPH + O2 + 17alpha-Hydroxyprogesterone <=> H2O + NADP + Acetate + Androstenedione (rxn11740; conditional)
NADPH + O2 + H+ + Marmesin <=> 2 H2O + NADP + Acetone + Ficusin (rxn11741; conditional)
H2O + 2 O2 + Choline <=> 2 H2O2 + H+ + BET (rxn11744; conditional)
  requires: choline oxidase (EC 1.1.3.17)
Ribose <=> beta-D-Ribofuranose (rxn11775; conditional)
1-Hydroxyalkyl-sn-glycerol <=> Glycerol + RCHO (rxn11883; gapfilling)
Squalene 2,3-oxide <=> Euphol (rxn11887; gapfilling)
D-Glucose + Acyl phosphate <=> Carboxylic acid + D-glucose-6-phosphate (rxn11913; conditional)
D-Mannose + Acyl phosphate <=> Carboxylic acid + D-mannose-6-phosphate (rxn11914; conditional)
D-Fructose + Acyl phosphate <=> Carboxylic acid + D-fructose-6-phosphate (rxn11915; conditional)
D-Fructose + Acyl phosphate <=> Carboxylic acid + D-fructose-1-phosphate (rxn11916; conditional)
2 (R)-3-Hydroxybutanoyl-CoA + ((R)-3-Hydroxybutanoyl)(n-2) <=> 2 CoA + Poly-beta-hydroxybutyrate (rxn11920; gapfilling)
6.06e-05 phosphatidylethanolamine ditetradecanoyl + 5.57e-05 phosphatidylethanolamine dihexadecanoyl + 5.15e-05 phosphatidylethanolamine dioctadecanoyl + 5.78e-05 Phosphatidylglycerol ditetradecanoyl + 5.33e-05 Phosphatidylglycerol dihexadecanoyl + 4.95e-05 Phosphatidylglycerol dioctadecanoyl + 5.35e-05 Diisoheptadecanoylphosphatidylethanolamine + 5.35e-05 Dianteisoheptadecanoylphosphatidylethanolamine + 6.06e-05 Diisotetradecanoylphosphatidylethanolamine + 5.8e-05 Diisopentadecanoylphosphatidylethanolamine + 5.8e-05 Dianteisopentadecanoylphosphatidylethanolamine + 5.57e-05 Diisohexadecanoylphosphatidylethanolamine + 5.14e-05 Diisoheptadecanoylphosphatidylglycerol + 5.14e-05 Dianteisoheptadecanoylphosphatidylglycerol + 5.78e-05 Diisotetradecanoylphosphatidylglycerol + 5.55e-05 Diisopentadecanoylphosphatidylglycerol + 5.55e-05 Dianteisopentadecanoylphosphatidylglycerol + 5.33e-05 Diisohexadecanoylphosphatidylglycerol + 2.85e-05 Palmitoylcardiolipin (B. subtilis) + 3.11e-05 Myristoylcardiolipin (B. subtilis) + 2.63e-05 Stearoylcardiolipin (B. subtilis) + 2.74e-05 Isoheptadecanoylcardiolipin (B. subtilis) + 2.74e-05 Anteisoheptadecanoylcardiolipin (B. subtilis) + 2.97e-05 Isopentadecanoylcardiolipin (B. subtilis) + 2.97e-05 Anteisopentadecanoylcardiolipin (B. subtilis) + 2.85e-05 Isohexadecanoylcardiolipin (B. subtilis) <=> Generic lipid content (rxn11921; gapfilling)
0.000129 lipopolysaccharide (Ecoli) + 0.000505 Peptidoglycan polymer (n subunits) <=> 0.000505 Peptidoglycan polymer (n-1 subunits) + Gram negative cell wall (rxn11922; gapfilling)
1.25e-05 tcam + 0.000168 Peptidoglycan polymer (n subunits) + 1.99e-05 glycerol teichoic acid (n=45), linked, unsubstituted + 1.44e-05 glycerol teichoic acid (n=45), linked, D-ala substituted + 1.07e-05 glycerol teichoic acid (n=45), linked, glucose substituted + 0.167 Lipoteichoic acid content <=> 0.000213 Peptidoglycan polymer (n-1 subunits) + Gram positive cell wall (rxn11923; gapfilling)
H2O + Pyrroloquinoline-quinone + Betaine aldehyde <=> H+ + BET + PQQH2 (rxn11931; gapfilling)
FAD + Glycolate <=> Glyoxalate + FADH2 (rxn11933; gapfilling)
Pyrroloquinoline-quinone + Choline <=> Betaine aldehyde + PQQH2 (rxn11935; gapfilling)
2-Oxoglutarate + D-Lysine <=> L-Glutamate + 2-Oxo-6-aminocaproate (rxn11943; conditional)
O2 + 2 PQQH2 <=> 2 H2O + 2 Pyrroloquinoline-quinone (rxn11945; gapfilling)
UDP + H+ + beta-L-Arabinose 1-phosphate <=> Phosphate + UDP-L-arabinose (rxn11974; gapfilling)
UDP-glucose + Indoleacetate <=> UDP + Indole-3-acetyl-beta-1-D-glucoside (rxn11976; gapfilling)
Acetyl-CoA + Histone-L-lysine <=> CoA + H+ + Acetylhistone (rxn11984; conditional)
NADPH + O2 + H+ + p-Cresol <=> H2O + NADP + 4-Methylcatechol (rxn11985; conditional)
6-Hydroxyhexan-6-olide <=> H+ + 6-Oxohexanoate (rxn12004; gapfilling)
2 RSH + ROOH <=> H2O + Alcohol + R-S-S-R (rxn12013; conditional)
  requires: peroxiredoxin (EC 1.11.1.15)
Geranyldiphosphate <=> PPi + Car-3-ene (rxn12057; gapfilling)
2 S-Adenosyl-L-methionine + XAN <=> 2 S-Adenosyl-homocysteine + 2 H+ + Theophylline (rxn12060; gapfilling)
NADPH + 3 H+ + H2 + 2 Cinchoninone <=> NADP + Cinchonine + Cinchonidine (rxn12136; gapfilling)
NADPH + 3 H+ + H2 + 2 Quinidinone <=> NADP + Quinine + Quinidine (rxn12137; gapfilling)
NADPH + 2 H+ + gamma-Coniceine <=> NADP + Coniine (rxn12153; conditional)
GSH + R-CN <=> HCN + R-S-Glutathione (rxn12154; conditional)
D-Glucose + Phosphoramidate <=> NH3 + Glucose-1-phosphate (rxn12157; conditional)
ADP + H+ + Glucose-1-phosphate <=> Phosphate + ADPglucose (rxn12158; conditional)
O2 + Arachidonate <=> H2O + LTA4 (rxn12169; conditional)
  requires: arachidonate 5-lipoxygenase (EC 1.13.11.34)
Acetyl-CoA + L-Menthol <=> CoA + Menthyl acetate (rxn12171; conditional)
Acetyl-CoA + (+)-Neomenthol <=> CoA + Neomenthyl acetate (rxn12172; conditional)
Acetyl-CoA + d-Borneol <=> CoA + Bornyl acetate (rxn12173; conditional)
S-Adenosyl-L-methionine + 5-Hydroxyxanthotoxin <=> S-Adenosyl-homocysteine + Isopimpinellin (rxn12179; conditional)
H2O + D-fructose-1-phosphate <=> Phosphate + D-Fructose (rxn12188; conditional)
2-Isopropylmalate <=> 3-Isopropylmalate (rxn12193; gapfilling)
L-Malate + Q <=> Oxaloacetate + QH2 (rxn12196; gapfilling)
D-Glucose + Pyrroloquinoline-quinone <=> Gluconolactone + PQQH2 (rxn12200; gapfilling)
FADH2 + Q <=> FAD + QH2 (rxn12212; gapfilling)
NADH + L-Serine + H+ + Tetrahydropteroyltri-L-glutamate <=> H2O + NAD + Glycine + 5-Methyltetrahydropteroyltri-L-glutamate (rxn12215; gapfilling)
2 ATP + 2 L-Glutamate + Tetrahydrofolate <=> 2 ADP + 2 Phosphate + 2 H+ + Tetrahydropteroyltri-L-glutamate (rxn12216; gapfilling)
Formaldehyde + Tetrahydrofolate <=> H2O + 5-10-Methylenetetrahydrofolate (rxn12217; gapfilling)
2 O2 + 2 H+ + CoproporphyrinogenIII <=> 2 CO2 + 2 H2O2 + ProtoporphyrinogenIX (rxn12220; gapfilling)
FAD + 3,4-dihydroxyphenylpropionyl-coa <=> H+ + Caffeoyl-CoA + FADH2 (rxn12228; gapfilling)
H2O + propane amide <=> NH3 + Propionate (rxn12230; gapfilling)
O2 + 1-Octanal + FMNH2 <=> H2O + FMN + H+ + octanoate (rxn12232; gapfilling)
H2O + NAD + 1-Octanal <=> NADH + 2 H+ + octanoate (rxn12234; gapfilling)
H2O + benzylacetate <=> Acetate + H+ + Phenylcarbinol (rxn12237; gapfilling)
NAD + 4-Hydroxy-benzylalcohol <=> NADH + H+ + p-Hydroxybenzaldehyde (rxn12239; gapfilling)
H2O + H+ + Caffeoyl-CoA <=> 3,4-dihydroxyphenyl-beta-hydroxypropionyl-coa (rxn12241; gapfilling)
4-hydroxyphenyl-beta-hydroxypropionyl-coa <=> Acetyl-CoA + H+ + p-Hydroxybenzaldehyde (rxn12248; gapfilling)
FAD + Pimeloyl-CoA <=> FADH2 + 6-Carboxyhex-2-enoyl-CoA (rxn12249; gapfilling)
ATP + CoA + Glutarate <=> PPi + AMP + Glutaryl-CoA (rxn12263; gapfilling)
FAD + Glutaryl-CoA <=> FADH2 + Glutaconyl-1-CoA (rxn12264; gapfilling)
ATP + CoA + Valerate <=> PPi + AMP + Pentanoyl-CoA (rxn12287; gapfilling)
ATP + CoA + Hexanoate <=> PPi + AMP + Hexanoyl-CoA (rxn12288; gapfilling)
FAD + D-Lactate <=> Pyruvate + FADH2 (rxn12293; gapfilling)
L-Lactate + Q <=> Pyruvate + QH2 (rxn12294; gapfilling)
H+ + Nitrate + QH2 <=> H2O + Nitrite + Q (rxn12296; conditional)
NAD + Saligenin <=> NADH + H+ + Salicylaldehyde (rxn12298; gapfilling)
Q + tricarballylate <=> cis-Aconitate + QH2 (rxn12302; gapfilling)
UDP-glucose + beta-D-Glucose 6-phosphate <=> UDP + H+ + Trehalose 6-phosphate (rxn12303; gapfilling)
NADPH + H+ + Palmitoyl-CoA <=> NADP + CoA + Hexadecanal (rxn12352; gapfilling)

These steps belong to the pathway Other reactions. (part 15 of 37)